Automatic matches of the figure's words to Homo sapiens gene names (unchecked): GSK3B, SMAD2, SMAD3, ZEB2, ZEB1, CDH5, CDH1
Automatic matches of the figure's words to Mus musculus gene names (unchecked): Gsk3b, ras, Smad2, Smad3, Zeb2, Zeb1, Cdh1, Apk, Csl

Caption: Complex mechanisms and signaling pathways underlying VM formation. (1) Hypoxia is one of the major important factors in VM formation and contributes to several crucial pathways by regulating expression of some signaling molecules, the expression of HIF-α is positively correlated with hypoxia target genes such as Twist, VEGF, and VEGFR. (2) lncRNA MALAT1 regulates VM formation via VE-cadherin, FAK/ERK signaling pathway, miR-27b and miR-27a-3p target VE-cadherin to regulate VM formation. (3) PI3K, AKT, and PKA are involved in the process of VM formation by PKA/MEK/ERK and TGF-β/PI3K/AKT axis. (4) Notch pathway mediates VM formation through the activation of Ras.
Paper: Vasculogenic mimicry in carcinogenesis and clinical applications. Qingxi Luo, et al. J Hematol Oncol. 2020;13:19. PMC7071697, F3
Pathway figure: Complex mechanisms and signaling pathways underlying VM formation
